Pathway figure: BNip1-mediated apoptosis in photoreceptors
Paper: β-SNAP activity in the outer segment growth period is critical for preventing BNip1-dependent apoptosis in zebrafish photoreceptors. Yuko Nishiwaki, et al. Sci Rep. 2020;10:17379. PMC7567113, F8
Candidate Homo sapiens genes, from OCR of the figure and alias matching: SEC22B, SNAR-E, BNIP1, BCL2, BAX, IFT88, KIF3B, STX18, USE1

Caption: The role of BNip1-mediated apoptosis in photoreceptors. (A) The current model for molecular mechanism of BNip1-dependent apoptosis. In a monomer state, BNip1 proapoptotic activity is inhibited by intra-moleculer interaction between N-terminal coiled-coil domain and BH3 domain. After the vesicular fusion on ER membrane, BNip1 interacts with other components of the syntaxin-18 complex (Syntaxin18, Use1, Sec22b) through their SNARE domain and forms cis-SNARE complex, in which BNip1 BH3 domain is activated to interact with anti-apoptotic Bcl2, leading to the activation of Bax-dependent apoptosis. However, syntaxin-18 cis-SNARE complex is normally disassembled by SNAP and NSF, preventing BNip1 proapoptotic activity. In zebrafish β-snap1 mutants, syntaxin-18 cis-SNARE complex is abnormally accumulated on ER membrane, which subsequently allows BNip1 to interact with Bcl2. (B) A model for physiological significance of BNip1-mediated apoptosis in photoreceptor differentiation and survival. When intracellular vesicular transport is arrested, synthesized proteins accumulate in the ER, subsequently triggering the ER stress response (Right panel). On the other hand, when intracellular vesicular transport is abnormally activated, vesicular fusion events increase on target membranes along the secretory pathway. Such excessive fusion events may trap SNAP molecules, which reduces the relative contribution of SNAP to vesicular fusion on the ER membrane. In this case, the syntaxin-18 cis-SNARE complex accumulates and the BNip1-dependent apoptotic pathway is activated (Left panel). Blockade of ciliary transport functions of Ift88 or Kib3b inhibits BNip1-dependent apoptosis, supporting this model. In this model, BNip1 may cooperate with the ER stress response to maintain appropriate levels of vesicular transport in photoreceptors.
